TSEN54 (Homo sapiens): relations recorded in Comparative Toxicogenomics Database
Pathway Commons computed the links between genes from records about chemicals. Many just mean that two genes share a chemical or a treatment in the cited papers.

TSEN54 is affected by Arsenic [PMID 25304211]; CGP 52608 [PMID 28238834]; N(alpha)-methyl-L-tryptophan [PMID 31054353]; aristolochic acid A [PMID 33212167]; benzene [PMID 19162166]; benzo[a]pyrene [PMID 27901495]; butan-1-ol [PMID 29432896]; caffeine [PMID 35688186]; doxorubicin [PMID 29803840]; hydralazine [PMID 17183730]; polychlorobiphenyl [PMID 21334430]; sodium dodecyl sulfate [PMID 31734321]; sunitinib [PMID 31533062]; valproic acid [PMID 15901671, 17183730, 25979313, 29154799].
TSEN54 is in a complex with RORA.